Ccn6 (MGI:MGI:2685581)
GO-CAM causal activity model. Organism: Mus musculus.

Annotated activities:
- Ccn6 acts causally upstream of or within negative regulation of cell population proliferation [GO_REF:0000008]
- Ccn6 acts causally upstream of or within negative regulation of angiogenesis [GO_REF:0000008]